Type: protein
Organism: Homo sapiens

Curated causal relations that act on it:
- Ub:E2 (complex: E2 conjugating enzyme, Ubiquitin) up-regulates the activity of [this protein] by ubiquitination.
  Evidence (PMID 34199813; Homo sapiens): The ubiquitination process is mediated sequentially by three classes of enzymes consisting of a Ub-activating enzyme E1, a Ub-conjugating enzyme E2, and a Ub ligase E3. Ub is first activated by E1 in an adenosine 5′-triphosphate (ATP)-dependent manner t

Regulated entity: HERC4
Identifier: Q5GLZ8
Protein name: Probable E3 ubiquitin-protein ligase HERC4